Morusin
KEGG compound C10106

## Properties
- Formula: C25H24O6
- Exact mass: 420.1573
- Mol weight: 420.45

## Classification
- Lipids > PK  Polyketides > PK12 Flavonoids > PK1211 Flavones and Flavonols
- Classification of Japanese OTC drugs > Agents for digestive organs > 13 Digestives
- Risk category of Japanese OTC drugs > Third-class OTC drugs > Inorganic and organic chemicals > Morusin

## Cross-references
- CAS: 62596-29-6
- PubChem: 12292
- ChEBI: 7005
- LIPIDMAPS: LMPK12110912
- KNApSAcK: C00001070
- J-GLOBAL: J94.468H
